# moaA

Organism: Bacillus subtilis 168
Source: DBTBS 4.1

Genes
Genes Synonyms Direction Genome position Function COG ID
moaA narAB - 3772325..3773350 COG2896H

Operon evidence: Genome analysis
Reference: Presecan E, et al. (1997), Genbank Z81356

Promoters

No Data

Terminator

Terminator sequence Absolute position Position from stop codon Free energy [kcal/mol] Downstream of
CAAAAGCTTATCGGCACTGTCCGGTAAGCTTTTTTATTAGAATC
     >>>>>>>>>>   <<<<<<<<<<<
3772288..3772311
14..37
-12.8
moaA
